Transport systems of one family in the Transporter Classification Database ().

Putative spanin of 142 aas and 2 N-terminal TMSs.
  Example: Putative spanin of Methylosinus sporium
  Substrates: protein
  Protein: WP_108916398.1 - hypothetical protein - Methylosinus sporium - 1 TMS

Putative spanin of 153 aas with 2 N-terminal TMSs. The sequence may be truncated at the N-terminus.
  Example: Putative spanin of Rhodopseudomonas sp. P2A-2r
  Protein: WP_265082663.1 - hypothetical protein - Rhodopseudomonas sp. P2A-2r - 1 TMS

Putative spanin of 166 aas and 2 apparent TMSs adjacent to each other at the N-terminus of the protein.
  Example: Spanin of Bradyrhizobium sp., phage-like
  Protein: H0SKH0 - Phage spanin Rz - Bradyrhizobium sp. (strain ORS 375) - 2 TMS

Putative spanin of 146 aas and 2 N-terminal possible TMSs.
  Example: Uncharacterized protein of Rhodopseudomonas palustris
  Protein: WP_107344502.1 - hypothetical protein - Rhodopseudomonas palustris - 2 TMS

Uncharacterized putative spanin of 139 aas and 2 N-terminal TMSs.
  Example: UP of Ancylobacter pratisalsi
  Protein: WP_163073649.1 - hypothetical protein - Ancylobacter pratisalsi - 1 TMS

Putative gas vesicle protein (possible spanin) of 129 aas and 2 TMSs/
  Example: Possible spanin of Chthonomonas calidirosea
  Protein: S0EUR1 - Gas vesicle protein - Chthonomonas calidirosea (strain DSM 23976 / ICMP 18418 / T49) - 1 TMS

Name of this entry: The Caulobacter Phage Putative Spanin 6 (Spanin6) Family (TC 1.M.6).